A KEGG ortholog group

Reactions catalysed
* Taurine + Pyruvate <=> Sulfoacetaldehyde + L-Alanine (R05652)

Pathways
* Taurine and hypotaurine metabolism (map00430)
* Metabolic pathways (map01100)

Functional classification
* KEGG Orthology (KO) > Brite Hierarchies > Protein families: metabolism > Amino acid related enzymes
* Enzymes > 2. Transferases > 2.6  Transferring nitrogenous groups > 2.6.1  Transaminases > 2.6.1.77  taurine---pyruvate aminotransferase
* Amino acid related enzymes > Aminotransferase (transaminase) > Class III

Name of this ortholog: taurine-pyruvate aminotransferase
KEGG ortholog K03851
Symbol: tpa
EC: 2.6.1.77

Genes in model organisms
* Bacillus subtilis subsp. subtilis 168: yhxA

Cross-references
* GO: 0031299

References
* Laue H and Cook AM. Biochemical and molecular characterization of taurine:pyruvate aminotransferase from the anaerobe Bilophila wadsworthia. Eur J Biochem 267:6841-8 (2000) doi:10.1046/j.1432-1033.2000.01782.x
* Felux AK et al. Paracoccus denitrificans PD1222 utilizes hypotaurine via transamination followed  by spontaneous desulfination to yield acetaldehyde and, finally, acetate for growth. J Bacteriol 195:2921-30 (2013) doi:10.1128/JB.00307-13
